EC 2.1.1.157: sarcosine/dimethylglycine N-methyltransferase

Reaction catalysed:
- sarcosine + 2 S-adenosyl-L-methionine = glycine betaine + 2 S-adenosyl-L-homocysteine + 2 H(+)
Other names: ApDMT; sarcosine-dimethylglycine methyltransferase; sarcosine dimethylglycine N-methyltransferase; SDMT
Comments:
- Cells of the oxygen-evolving halotolerant cyanobacterium Aphanocthece halophytica synthesize betaine from glycine by a three-step methylation process.
- The first enzyme, EC 2.1.1.156, leads to the formation of either sarcosine or N,N-dimethylglycine, which is further methylated to yield betaine (N,N,N-trimethylglycine) by the action of this enzyme.
- Both of these enzymes can catalyze the formation of N,N-dimethylglycine from sarcosine.
- The reactions are strongly inhibited by S-adenosyl-L-homocysteine.
Class: Transferases (EC 2.-.-.-) > Transferring one-carbon groups (EC 2.1.-.-) > Methyltransferases (EC 2.1.1.-)
Rhea reactions: sarcosine + 2 S-adenosyl-L-methionine = glycine betaine + 2 S-adenosyl-L-homocysteine + 2 H(+) (RHEA:32467)
Pathways recorded on its proteins:
- Amine and polyamine biosynthesis; betaine biosynthesis via glycine pathway; betaine from glycine (7)

Swiss-Prot proteins (3 in 3 organisms):
- Actinopolyspora halophila: Q9KJ20
- Aphanothece halophytica: Q83WC3
- Halorhodospira halochloris (Ectothiorhodospira halochloris): Q9KJ21
